n-propyl disulfide
Homo sapiens, Comparative Toxicogenomics Database, MeSH C041288

N-propyl disulfide results in decreased activity of protein:
- CYP1A1, CYP2A6, CYP2E1 (PMID 18339364)

Effects on cell and tissue processes:
- n-propyl disulfide inhibits the reaction [dibutylnitrosamine results in increased apoptotic process], in HL-60 Cells (PMID 19301245)
- n-propyl disulfide inhibits the reaction [dibutylnitrosamine results in increased apoptotic process], in Hep G2 Cells (PMID 19301245)
- n-propyl disulfide inhibits the reaction [N-nitrosopiperidine results in increased apoptotic process], in HL-60 Cells (PMID 19301245)
- n-propyl disulfide inhibits the reaction [N-nitrosopiperidine results in increased apoptotic process], in Hep G2 Cells (PMID 19301245)
- n-propyl disulfide affects the reaction [N-nitrosopiperidine results in increased reactive oxygen species biosynthetic process], in Hep G2 Cells (PMID 19301245)
- n-propyl disulfide inhibits the reaction [dibutylnitrosamine results in increased reactive oxygen species biosynthetic process], in HL-60 Cells (PMID 19301245)
- n-propyl disulfide inhibits the reaction [N-nitrosopiperidine results in increased reactive oxygen species biosynthetic process], in HL-60 Cells (PMID 19301245)
